O-alpha-D-galactopyranosyl-(1->6)-O-alpha-D-galactopyranosyl-(1->2)-1D-chiro-inositol (cpd25112) in ModelSEED biochemistry

formula C18H32O16, charge 0, mass 504.0; SMILES OC[C@H]1O[C@H](OC[C@H]2O[C@H](O[C@H]3[C@@H](O)[C@H](O)[C@H](O)[C@@H](O)[C@@H]3O)[C@H](O)[C@@H](O)[C@H]2O)[C@H](O)[C@@H](O)[C@H]1O; InChIKey MWNCPUNLDATDBW-AKBNUTDMSA-N

Synonyms: fagopyritol B2

MetaCyc CPD-8254

Formed in:
- H2O [inside] + ATP [inside] + O-alpha-D-galactopyranosyl-(1->6)-O-alpha-D-galactopyranosyl-(1->2)-1D-chiro-inositol [outside] => ADP [inside] + Phosphate [inside] + H+ [inside] + O-alpha-D-galactopyranosyl-(1->6)-O-alpha-D-galactopyranosyl-(1->2)-1D-chiro-inositol [inside] (rxn18565, EC 3.6.3.18)
- 2-O-alpha-D-galactopyranosyl-D-chiro-inositol + Galactosides <=> O-alpha-D-galactopyranosyl-(1->6)-O-alpha-D-galactopyranosyl-(1->2)-1D-chiro-inositol (rxn24922)
- O-alpha-D-galactopyranosyl-(1->6)-O-alpha-D-galactopyranosyl-(1->2)-1D-chiro-inositol [outside] <=> O-alpha-D-galactopyranosyl-(1->6)-O-alpha-D-galactopyranosyl-(1->2)-1D-chiro-inositol [inside] (rxn29428)
- H+ [outside] + O-alpha-D-galactopyranosyl-(1->6)-O-alpha-D-galactopyranosyl-(1->2)-1D-chiro-inositol [outside] <=> H+ [inside] + O-alpha-D-galactopyranosyl-(1->6)-O-alpha-D-galactopyranosyl-(1->2)-1D-chiro-inositol [inside] (rxn29597)
Consumed in:
- O-alpha-D-galactopyranosyl-(1->6)-O-alpha-D-galactopyranosyl-(1->2)-1D-chiro-inositol + Galactosides <=> fagopyritol B3 (rxn24923)